Cell Cycle, Mitotic

Organism: Homo sapiens
Source: Reactome R-HSA-69278; GO: mitotic cell cycle (GO:0000278)

The events of replication of the genome and the subsequent segregation of chromosomes into daughter cells make up the cell cycle. DNA replication is carried out during a discrete temporal period known as the S (synthesis)-phase, and chromosome segregation occurs during a massive reorganization of cellular architecture at mitosis. Two gap-phases separate these cell cycle events: G1 between mitosis and S-phase, and G2 between S-phase and mitosis. Cells can exit the cell cycle for a period and enter a quiescent state known as G0, or terminally differentiate into cells that will not divide again, but undergo morphological development to carry out the wide variety of specialized functions of individual tissues.
A family of protein serine/threonine kinases known as the cyclin-dependent kinases (CDKs) controls progression through the cell cycle. As the name suggests, the kinase activity of the catalytic subunits is dependent on binding to cyclin partners, and control of cyclin abundance is one of several mechanisms by which CDK activity is regulated throughout the cell cycle.
A complex network of regulatory processes determines whether a quiescent cell (in G0 or early G1) will leave this state and initiate the processes to replicate its chromosomal DNA and divide. This regulation, during the Mitotic G1-G1/S phases of the cell cycle, centers on transcriptional regulation by the DREAM complex, with major roles for D and E type cyclin proteins.
Chromosomal DNA synthesis occurs in the S phase, or the synthesis phase, of the cell cycle. The cell duplicates its hereditary material, and two copies of each chromosome are formed. A key aspect of the regulation of DNA replication is the assembly and modification of a pre-replication complex assembled on ORC proteins.
Mitotic G2-G2/M phases encompass the interval between the completion of DNA synthesis and the beginning of mitosis. During G2, the cytoplasmic content of the cell increases. At G2/M transition, duplicated centrosomes mature and separate and CDK1:cyclin B complexes become active, setting the stage for spindle assembly and chromosome condensation at the start of mitotic M phase. Mitosis, or M phase, results in the generation of two daughter cells each with a complete diploid set of chromosomes. Events of the M/G1 transition, progression out of mitosis and division of the cell into two daughters (cytokinesis) are regulated by the Anaphase Promoting Complex.
The Anaphase Promoting Complex or Cyclosome (APC/C) plays additional roles in regulation of the mitotic cell cycle, insuring the appropriate length of the G1 phase. The APC/C itself is regulated by phosphorylation and interactions with checkpoint proteins.

Part of: Cell Cycle
Sub-pathways:
- Mitotic G2-G2/M phases
- Regulation of mitotic cell cycle
- Mitotic G1 phase and G1/S transition
- M Phase
- S Phase

Genes (sub-pathways included) (521): AAAS, ABL1, ACTR1A, ADRM1, AHCTF1, AJUBA, AKAP9, AKT1, AKT2, AKT3, ALMS1, ANAPC1, ANAPC10, ANAPC11, ANAPC15, ANAPC16, ANAPC2, ANAPC4, ANAPC5, ANAPC7, ANKLE2, ARPP19, AURKA, AURKB, B9D2, BANF1, BIRC5, BLZF1, BORA, BTRC, BUB1, BUB1B, BUB3, CABLES1, CC2D1B, CCNA1, CCNA2, CCNB1, CCNB2, CCND1, CCND2, CCND3, CCNE1, CCNE2, CCNH, CCP110, CDC14A, CDC16, CDC20, CDC23, CDC25A, CDC25B, CDC25C, CDC26, CDC27, CDC45, CDC6, CDC7, CDCA5, CDCA8, CDK1, CDK11A, CDK11B, CDK2, CDK4, CDK5RAP2, CDK6, CDK7, CDKN1A, CDKN1B, CDKN1C, CDKN2A, CDKN2B, CDKN2C, CDKN2D, CDT1, CENPA, CENPC, CENPE, CENPF, CENPH, CENPI, CENPK, CENPL, CENPM, CENPN, CENPO, CENPP, CENPQ, CENPS, CENPT, CENPU, CEP131, CEP135, CEP152, CEP164, CEP192, CEP250, CEP290, CEP41, CEP43, CEP57, CEP63, CEP70, CEP72, CEP76, CEP78, CETN2, CHMP2A, CHMP2B, CHMP3, CHMP4A, CHMP4B, CHMP4C, CHMP6, CHMP7, CKAP5, CKS1B, CLASP1, CLASP2, CLIP1, CNEP1R1, CNTRL, CPAP, CSNK1D, CSNK1E, CSNK2A1, CSNK2A2, CSNK2B, CTDNEP1, CUL1, DBF4, DCTN1, DCTN2, DCTN3, DHFR, DNA2, DSN1, DYNC1H1, DYNC1I1, DYNC1I2, DYNC1LI1, DYNC1LI2, DYNLL1, DYNLL2, DYRK1A, E2F1, E2F2, E2F3, E2F4, E2F5, E2F6, EMD, EML4, ENSA, EP300, ERCC6L, ESCO1, ESCO2, ESPL1, FBXL18, FBXL7, FBXO5, FBXW11, FEN1, FIRRM, FKBPL, FOXM1, FZR1, GINS1, GINS2, GINS3, GINS4, GMNN, GOLGA2, GORASP1, GORASP2, GSK3B, GTSE1, H2AB1, H2AC14, H2AC18, H2AC20, H2AC4, H2AC6, H2AC7, H2AJ, H2AX, H2AZ2, H2BC1, H2BC11, H2BC12, H2BC12L, H2BC13, H2BC14, H2BC15, H2BC17, H2BC21, H2BC26, H2BC3, H2BC4, H2BC5, H2BC9, H3-3A, H3-4, H3C1, H3C15, H4C1, HAUS1, HAUS2, HAUS3, HAUS4, HAUS5, HAUS6, HAUS7, HAUS8, HDAC1, HDAC8, HJURP, HMMR, HSP90AA1, HSP90AB1, INCENP, IST1, ITGB3BP, JAK2, KIF18A, KIF20A, KIF23, KIF2A, KIF2B, KIF2C, KMT5A, KNL1, KNTC1, KPNB1, LBR, LCMT1, LEMD2, LEMD3, LIG1, LIN37, LIN52, LIN54, LIN9, LMNA, LMNB1, LPIN1, LPIN2, LPIN3, LYN, MAD1L1, MAD2L1, MAPK1, MAPK3, MAPRE1, MASTL, MAU2, MAX, MCM10, MCM2, MCM3, MCM4, MCM5, MCM6, MCM7, MCM8, MCPH1, MIS12, MIS18BP1, MNAT1, MYBL2, MYC, MZT1, MZT2A, MZT2B, NCAPD2, NCAPD3, NCAPG, NCAPG2, NCAPH, NCAPH2, NDC1, NDC80, NDE1, NDEL1, NEDD1, NEK2, NEK6, NEK7, NEK9, NINL, NIPBL, NME7, NSL1, NUDC, NUF2, NUMA1, NUP107, NUP133, NUP153, NUP155, NUP160, NUP188, NUP205, NUP210, NUP214, NUP35, NUP37, NUP42, NUP43, NUP50, NUP54, NUP58, NUP62, NUP85, NUP88, NUP93, NUP98, OBI1, ODF2, OFD1, OPTN, ORC1, ORC2, ORC3, ORC4, ORC5, ORC6, PAFAH1B1, PCM1, PCNA, PCNT, PDS5A, PDS5B, PHF8, PHLDA1, PKMYT1, PLK1, PLK4, PMF1, POLA1, POLA2, POLD1, POLD2, POLD3, POLD4, POLE, POLE2, POLE3, POLE4, POM121, POM121C, PPME1, PPP1CB, PPP1CC, PPP1R12A, PPP1R12B, PPP2CA, PPP2CB, PPP2R1A, PPP2R1B, PPP2R2A, PPP2R2D, PPP2R3B, PPP2R5A, PPP2R5B, PPP2R5C, PPP2R5D, PPP2R5E, PRIM1, PRIM2, PRKACA, PRKAR2B, PRKCA, PRKCB, PSMA1, PSMA2, PSMA3, PSMA4, PSMA5, PSMA6, PSMA7, PSMB1, PSMB2, PSMB3, PSMB4, PSMB5, PSMB6, PSMB7, PSMC1, PSMC2, PSMC3, PSMC4, PSMC5, PSMC6, PSMD1, PSMD11, PSMD12, PSMD13, PSMD14, PSMD2, PSMD3, PSMD6, PSMD7, PSMD8, PTK6, PTTG1, RAB1A, RAB1B, RAB2A, RAB8A, RAD21, RAE1, RAN, RANBP2, RANGAP1, RB1, RBBP4, RBL1, RBL2, RBX1, RCC1, RCC2, RFC1, RFC2, RFC3, RFC4, RFC5, RPA1, RPA2, RPA3, RPA4, RPS27, RPS27A, RRM2, SDCCAG8, SEC13, SEH1L, SEM1, SET, SFI1, SGO1, SGO2, SIRT2, SKA1, SKA2, SKP1, SKP2, SMC1A, SMC2, SMC3, SMC4, SPAST, SPC24, SPC25, SPDL1, SRC, SSNA1, STAG1, STAG2, SUMO1, TAOK1, TFDP1, TFDP2, TICRR, TK1, TMPO, TNPO1, TOP2A, TP53, TPR, TPX2, TUBA1A, TUBA1B, TUBA1C, TUBA3C, TUBA3D, TUBA3E, TUBA4A, TUBA4B, TUBA8, TUBAL3, TUBB, TUBB1, TUBB2A, TUBB2B, TUBB3, TUBB4A, TUBB4B, TUBB6, TUBB8, TUBB8B, TUBG1, TUBG2, TUBGCP2, TUBGCP3, TUBGCP4, TUBGCP5, TUBGCP6, TYMS, UBA52, UBB, UBC, UBE2C, UBE2D1, UBE2E1, UBE2I, UBE2S, USO1, VPS4A, VRK1, VRK2, WAPL, WEE1, XPO1, YWHAE, YWHAG, ZW10, ZWILCH, ZWINT